3-phosphoshikimate 1-carboxyvinyltransferase
KEGG ortholog K00800
Symbol: aroA
EC: 2.5.1.19

[Reactions catalysed]
- Phosphoenolpyruvate + Shikimate 3-phosphate <=> Orthophosphate + 5-O-(1-Carboxyvinyl)-3-phosphoshikimate (R03460)

[Pathways]
- Phenylalanine, tyrosine and tryptophan biosynthesis (map00400)
- Metabolic pathways (map01100)
- Biosynthesis of secondary metabolites (map01110)
- Biosynthesis of amino acids (map01230)

[Modules]
- Shikimate pathway, phosphoenolpyruvate + erythrose-4P => chorismate (M00022)

[Functional classification]
- Enzymes > 2. Transferases > 2.5  Transferring alkyl or aryl groups, other than methyl groups > 2.5.1  Transferring alkyl or aryl groups, other than methyl groups (only sub-subclass identified to date) > 2.5.1.19  3-phosphoshikimate 1-carboxyvinyltransferase

[Genes in model organisms]
- Arabidopsis thaliana (thale cress): AT1G48860, AT2G45300
- Escherichia coli K-12 MG1655: aroA
- Bacillus subtilis subsp. subtilis 168: aroE
- Oryza sativa japonica (Japanese rice): 4340026
- Mycobacterium tuberculosis H37Rv: aroA
- Synechocystis sp. PCC 6803: aroA

[Cross-references]
- COG: COG0128
- GO: 0003866

[References]
- Stallings WC et al. Structure and topological symmetry of the glyphosate target 5-enolpyruvylshikimate-3-phosphate synthase: a distinctive protein fold. Proc Natl Acad Sci U S A 88:5046-50 (1991) doi:10.1073/pnas.88.11.5046
- Oliveira JS et al. Cloning and overexpression in soluble form of functional shikimate kinase and 5-enolpyruvylshikimate 3-phosphate synthase enzymes from Mycobacterium tuberculosis. Protein Expr Purif 22:430-5 (2001) doi:10.1006/prep.2001.1457
